Caption: The transsulfuration pathway. Dietary methionine is converted to the methyl donor S-adenosylmethionine (SAM) and is demethylated to S-adenosylhomocysteine (SAH) and homocysteine. In the transsulfuration pathway, homocysteine is converted to cystathionine that can be transformed into cysteine. Cysteine, in turn, can be used in glutathione (GSH) synthesis. Homocysteine also can be remethylated to methionine, either through the folate cycle by using 5,10-methylenetetrahydrofolate (5-MTHF) involving the enzyme methionine synthase (MS), or by using betaine and the enzyme betaine homocysteine methyltransferase (BHMT). Both GSH and SAM can be transported to the mitochondria; however, whereas cholesterol loading in the mitochondria inhibits GSH transport, mitochondrial SAM transport is insensitive to membrane dynamics.
Paper: Redox Control of Liver Function in Health and Disease. Montserrat Marí, et al. Antioxid Redox Signal. 2010 Jun 1;12(11):1295-1331. PMC2864660, FIG. 12
Pathway figure: The transsulfuration pathway
